Tyrosine, Tryptophan, and Phenylalanine Metabolism in Escherichia coli str. K-12 substr. W3110
Subsystem of iY75_1357, a genome-scale metabolic model of Escherichia coli str. K-12 substr. W3110. It holds 23 reactions and 24 genes.

1. Phenylalanine transaminase (PHETA1), EC 2.6.1.57, 2.6.1.5, 2.6.1.9, 2.6.1.1
   2-Oxoglutarate + L-Phenylalanine <=> L-Glutamate + Phenylpyruvate  (cytosol)
   Genes: Y7U_RS21075 or Y7U_RS04815 or Y7U_RS18210
   Rhea 25153, 25155; KEGG R00694; MetaNetX MNXR126234

2. Tyrosine transaminase (TYRTA), EC 2.6.1.57, 2.6.1.5, 2.6.1.9, 2.6.1.1
   2-Oxoglutarate + L-Tyrosine <=> 3-(4-Hydroxyphenyl)pyruvate + L-Glutamate  (cytosol)
   Genes: Y7U_RS21075 or Y7U_RS04815
   Rhea 15094, 15096; KEGG R00734; MetaNetX MNXR105000

3. Quinate dehydrogenase (QUINDH), EC 1.1.1.24, 1.1.1.282
   NAD+ + Quinate <=> 3-Dehydroquinate + 2 H+ + NADH  (cytosol)
   Genes: Y7U_RS08865
   Rhea 22365, 22367; KEGG R01872; MetaNetX MNXR103398

4. 3-dehydroquinate dehydratase, irreversible (DHQTi), EC 4.2.1.10
   3-Dehydroquinate => 3-Dehydroshikimate + H2O  (cytosol)
   Genes: Y7U_RS08870
   Rhea 21099, 21097; KEGG R03084; MetaNetX MNXR97449

5. Shikimate dehydrogenase (SHK3Dr), EC 1.1.1.25, 1.1.1.282
   3-Dehydroshikimate + H+ + NADPH <=> NADP+ + Shikimate  (cytosol)
   Genes: Y7U_RS08865 or Y7U_RS20800
   Rhea 17739, 17738; KEGG R02413; MetaNetX MNXR104378

6. Shikimate kinase (SHKK), EC 2.7.1.71
   ATP + Shikimate => ADP + H+ + Shikimate 5-phosphate  (cytosol)
   Genes: aroK [Y7U_RS20250] or aroL [Y7U_RS02000]
   Rhea 13121, 13122; KEGG R02412; MetaNetX MNXR104379

7. 3-phosphoshikimate 1-carboxyvinyltransferase (PSCVT), EC 2.5.1.19
   Phosphoenolpyruvate + Shikimate 5-phosphate <=> 5-O-(1-Carboxyvinyl)-3-phosphoshikimate + Phosphate  (cytosol)
   Genes: Y7U_RS04715
   Rhea 21259, 21257; KEGG R03460; MetaNetX MNXR103226

8. Chorismate synthase (CHORS), EC 4.2.3.5
   5-O-(1-Carboxyvinyl)-3-phosphoshikimate => Chorismate + Phosphate  (cytosol)
   Genes: Y7U_RS12195
   Rhea 21020, 21023; KEGG R01714; MetaNetX MNXR96709

9. Anthranilate synthase (ANS), EC 4.1.3.27
   Chorismate + L-Glutamine => Anthranilate + L-Glutamate + H+ + Pyruvate  (cytosol)
   Genes: Y7U_RS06605 and Y7U_RS06610
   Rhea 21734, 21733; KEGG R00986; MetaNetX MNXR95843

10. Acetyl-CoA:anthranilate acetyltransferase (ACANTHAT)
   Acetyl-CoA + Anthranilate => N-Acetylanthranilate + CoA  (cytosol)
   Genes: Y7U_RS07690
   Rhea 28551, 28550; MetaNetX MNXR95213

11. Anthranilate phosphoribosyltransferase (ANPRT), EC 2.4.2.18
   Anthranilate + 5-Phospho-alpha-D-ribose 1-diphosphate => Diphosphate + N-(5-Phospho-D-ribosyl)anthranilate  (cytosol)
   Genes: Y7U_RS06605
   Rhea 11771, 11770; KEGG R01073; MetaNetX MNXR95842

12. Phosphoribosylanthranilate isomerase (irreversible) (PRAIi), EC 5.3.1.24
   N-(5-Phospho-D-ribosyl)anthranilate => 1-(2-Carboxyphenylamino)-1-deoxy-D-ribulose 5-phosphate  (cytosol)
   Genes: Y7U_RS06600
   Rhea 21543, 21542; KEGG R03509; MetaNetX MNXR103156

13. Indole-3-glycerol-phosphate synthase (IGPS), EC 4.1.1.48
   1-(2-Carboxyphenylamino)-1-deoxy-D-ribulose 5-phosphate + H+ => C'-(3-Indolyl)-glycerol 3-phosphate + CO2 + H2O  (cytosol)
   Genes: Y7U_RS06600
   Rhea 23476, 23479; KEGG R03508; MetaNetX MNXR100814

14. Tryptophan synthase (indoleglycerol phosphate) (TRPS1), EC 4.2.1.20
   C'-(3-Indolyl)-glycerol 3-phosphate + L-Serine => Glyceraldehyde 3-phosphate + H2O + L-Tryptophan  (cytosol)
   Genes: Y7U_RS06590 and Y7U_RS06595
   Rhea 10535, 10533; KEGG R02722; MetaNetX MNXR104343

15. Tryptophanase (L-tryptophan) (TRPAS2), EC 4.1.99.1
   H2O + L-Tryptophan <=> Indole + Ammonium + Pyruvate  (cytosol)
   Genes: tnaA [Y7U_RS18530]
   Rhea 19556, 19553; KEGG R00673; MetaNetX MNXR104941

16. Tryptophan synthase (indole) (TRPS2), EC 4.2.1.122, 4.2.1.20
   Indole + L-Serine => H2O + L-Tryptophan  (cytosol)
   Genes: Y7U_RS06590 and Y7U_RS06595
   Rhea 26436, 26435; KEGG R00674; MetaNetX MNXR104946

17. Tryptophan synthase (indoleglycerol phosphate) (TRPS3), EC 4.1.2.8, 4.2.1.20
   C'-(3-Indolyl)-glycerol 3-phosphate => Glyceraldehyde 3-phosphate + Indole  (cytosol)
   Genes: Y7U_RS06590 and Y7U_RS06595
   Rhea 14082, 14081; KEGG R02340; MetaNetX MNXR99889

18. Chorismate mutase (CHORM), EC 5.4.99.5
   Chorismate => Prephenate  (cytosol)
   Genes: pheA [Y7U_RS13565] or tyrA [Y7U_RS13570]
   Rhea 13897, 13899; KEGG R01715; MetaNetX MNXR96708

19. Prephenate dehydrogenase (PPND), EC 1.3.1.12
   NAD+ + Prephenate => 3-(4-Hydroxyphenyl)pyruvate + CO2 + NADH  (cytosol)
   Genes: tyrA [Y7U_RS13570]
   Rhea 13872, 13870; KEGG R01728; MetaNetX MNXR103121

20. Prephenate dehydratase (PPNDH), EC 4.2.1.91, 4.2.1.51
   H+ + Prephenate => CO2 + H2O + Phenylpyruvate  (cytosol)
   Genes: pheA [Y7U_RS13565]
   Rhea 21648, 21649; KEGG R01373; MetaNetX MNXR126086

21. Phospho-L-tyrosine phosphatase (periplasmic) (TYRPpp)
   H2O + Phosphotyrosine => Phosphate + L-Tyrosine  (periplasm)
   Genes: aphA [Y7U_RS21085]
   Rhea 30866, 30863; MetaNetX MNXR104998

22. 3-deoxy-D-arabino-heptulosonate 7-phosphate synthetase (DDPA), EC 2.5.1.54
   D-Erythrose 4-phosphate + H2O + Phosphoenolpyruvate => 2-Dehydro-3-deoxy-D-arabino-heptonate 7-phosphate + Phosphate  (cytosol)
   Genes: Y7U_RS13575 or Y7U_RS03925 or Y7U_RS08935
   Rhea 14718, 14719; KEGG R01826; MetaNetX MNXR97218

23. 3-dehydroquinate synthase (DHQS), EC 4.2.3.4
   2-Dehydro-3-deoxy-D-arabino-heptonate 7-phosphate => 3-Dehydroquinate + Phosphate  (cytosol)
   Genes: aroB [Y7U_RS20255]
   Rhea 21968, 21970; KEGG R03083; MetaNetX MNXR97447

Genes: Y7U_RS07690, Y7U_RS06605, Y7U_RS06610, pheA, tyrA, Y7U_RS12195, Y7U_RS06600, Y7U_RS21075, Y7U_RS04815, Y7U_RS18210, Y7U_RS04715, Y7U_RS08865, Y7U_RS20800, aroK, aroL, aphA, tnaA, Y7U_RS06590, Y7U_RS06595, aroB, Y7U_RS08870, Y7U_RS13575, Y7U_RS03925, Y7U_RS08935